GGT2P (Homo sapiens): relations recorded in Comparative Toxicogenomics Database
Pathway Commons computed the links between genes from records about chemicals. Many just mean that two genes share a chemical or a treatment in the cited papers.

GGT2P is affected by 2-palmitoylglycerol [PMID 37199045]; Aflatoxin B2 alpha [PMID 30157460]; CGP 52608 [PMID 28238834]; N(alpha)-methyl-L-tryptophan [PMID 31054353]; all-trans-retinoic acid [PMID 16054129]; benzo[e]pyrene [PMID 30157460]; ivermectin [PMID 32959892]; methapyrilene [PMID 30157460]; zoledronic acid [PMID 24714768].
GGT2P is in a complex with RORA.